TAF9B (Homo sapiens): relations recorded in Comparative Toxicogenomics Database
This database curates links between chemicals and genes. Its gene-to-gene pairs are inferred by rule, often only because both genes are linked to the same chemical, so the cited papers may not show a direct effect.

TAF9B has its expression controlled by NOG [PMID 27188386].
TAF9B has its state changed by AQP7 [PMID 11972053, 32406909]; AQP9 [PMID 11972053, 19341753, 32406909]; AS3MT [PMID 28537708, 32406909]; CTSL [PMID 23968587, 32406909]; GSTO1 [PMID 16930657, 32406909]; PNP [PMID 12928150, 19248796, 32406909]; SLCO1B1 [PMID 16479312, 32406909].
TAF9B is affected by 2,3,7,8-tetrachlorodibenzodioxine [PMID 20106945, 21632981]; 3,4-dichloroaniline [PMID 24172598]; 5-aza-2'-deoxycytidine [PMID 19194470]; Aflatoxin B2 alpha [PMID 30157460]; Gold [PMID 25523186]; Lactic Acid [PMID 30851411]; Tungsten carbide [PMID 20105288]; Vitamin E [PMID 19244175]; aflatoxin M1 [PMID 30928695]; all-trans-retinoic acid [PMID 21934132]; arsenite(3-) [PMID 32406909]; benzo[a]pyrene [PMID 27901495]; benzo[a]pyrene diol epoxide I [PMID 20018196]; bisphenol A [PMID 30816183, 33670352]; cadmium atom [PMID 24376830]; caffeine [PMID 35688186]; carbamazepine [PMID 24752500]; cobalt atom [PMID 20105288]; cobalt dichloride [PMID 20105288]; coumarin [PMID 35688186]; cyclosporin A [PMID 20106945]; diclofenac [PMID 24752500]; dicrotophos [PMID 28302478]; diuron [PMID 24172598]; dorsomorphin [PMID 27188386].
TAF9B is affected by doxorubicin [PMID 29803840]; methyl methanesulfonate [PMID 23649840]; methylarsonous acid [PMID 23487506, 23876855]; methylmercury chloride [PMID 23179753, 28001369]; oxybenzone [PMID 36581016]; p-chloromercuribenzoic acid [PMID 26272509, 27188386]; phenylmercury acetate [PMID 26272509, 27188386]; quercetin [PMID 21632981]; sunitinib [PMID 31533062]; thimerosal [PMID 27188386]; trichostatin A [PMID 24935251, 28542535]; valproic acid [PMID 23179753, 25192806, 25979313, 27188386, 28001369, 29154799 and 1 more]; vorinostat [PMID 27188386]; zoledronic acid [PMID 20977926].
TAF9B is in a complex with G3BP1.